Principal reactions of the GA biosynthetic pathway in plants
Heterologous expression and transcript analysis of gibberellin biosynthetic genes of grasses reveals novel functionality in the GA3ox family. Stephen Pearce, et al. BMC Plant Biol. 2015;15:130. PMC4455330, F1

Principal reactions of the GA biosynthetic pathway in plants. Enzymes are underlined; numerals after GA2ox genes indicate the class of enzyme as defined by Lee & Zeevaart (2005). The bioactive GAs are boxed
